Organism: Chlorobium luteolum (strain DSM 273 / BCRC 81028 / 2530) (Pelodictyon luteolum)

Sub-pathway: glycine from L-serine
Step 1 of 1: Serine hydroxymethyltransferase, gene glyA (Plut_1590), UniProt Q3B2I7, EC 2.1.2.1
  (6R)-5,10-methylene-5,6,7,8-tetrahydrofolate + glycine + H2O = (6S)-5,6,7,8-tetrahydrofolate + L-serine [RHEA:15481]
  Cofactors: pyridoxal 5'-phosphate
  Location: Cytoplasm
  Evidence for the pathway: by sequence model

Pathway: glycine biosynthesis (amino-acid biosynthesis) in Chlorobium luteolum (strain DSM 273 / BCRC 81028 / 2530) (Pelodictyon luteolum).
